# Noroxopluviine
KEGG compound C21633

## Properties
Formula: C16H17NO3
Exact mass: 271.1208
Mol weight: 271.31

## Reactions
4'-O-Methylnorbelladine <=> Noroxopluviine (R08438)
Noroxopluviine <=> Caranine (R11752)

## Pathways
Isoquinoline alkaloid biosynthesis (map00950)

## Cross-references
PubChem: 340650296
